Organism: Bos taurus
Source: CORUM 5.0

Subunits:
- IRAG1
- ITPR1
- PRKG1

Complex: cGMP kinase signaling complex (IP3RI, IRAG, cGKI-beta)